Reaction: [(1R,2R,3S,4S)-4-{5-cyano-4-oxo-3H-pyrrolo[2,3-d]pyrimidin-7-yl}-2,3-dihydroxycyclopentyl]methyl phosphate (MNXM10482) + GTP (MNXM1103553) + L-aspartate (MNXM1364497) = GDP (MNXM1103285) + succinylo-toyocamycin phosphate (MNXM12966) + 2 H(+) (MNXM1) + phosphate (MNXM9)
Mass and charge balanced.
Compounds:
- [(1R,2R,3S,4S)-4-{5-cyano-4-oxo-3H-pyrrolo[2,3-d]pyrimidin-7-yl}-2,3-dihydroxycyclopentyl]methyl phosphate (MNXM10482; metacycM:CPD-13097), C12H11N4O8P, charge -2, SMILES N#CC1=CN([C@H]2O[C@H](COP(=O)([O-])[O-])[C@@H](O)[C@H]2O)C2=C1C(=O)NC=N2
- GTP (MNXM1103553; chebi:37565), C10H12N5O14P3, charge -4, SMILES NC1=NC2=C(N=CN2[C@@H]2O[C@H](COP(=O)([O-])OP(=O)([O-])OP(=O)([O-])[O-])[C@@H](O)[C@H]2O)C(=O)N1
- L-aspartate (MNXM1364497; chebi:29991), C4H6NO4, charge -1, SMILES [NH3+][C@@H](CC(=O)[O-])C(=O)[O-]
- GDP (MNXM1103285; chebi:58189), C10H12N5O11P2, charge -3, SMILES NC1=NC2=C(N=CN2[C@@H]2O[C@H](COP(=O)([O-])OP(=O)([O-])[O-])[C@@H](O)[C@H]2O)C(=O)N1
- succinylo-toyocamycin phosphate (MNXM12966; metacycM:CPD-13099), C16H14N5O11P, charge -4, SMILES N#CC1=CN([C@H]2O[C@H](COP(=O)([O-])[O-])[C@@H](O)[C@H]2O)C2=NC=NC(NC(CC(=O)[O-])C(=O)[O-])=C12
- H(+) (MNXM1; mnx:PROTON), H, charge 1, SMILES [H+]
- phosphate (MNXM9; chebi:43474), HO4P, charge -2, SMILES [H]OP(=O)([O-])[O-]

The same reaction in each source database:
- MetaCyc: GTP + [(1R,2R,3S,4S)-4-{5-cyano-4-oxo-3H-pyrrolo[2,3-d]pyrimidin-7-yl}-2,3-dihydroxycyclopentyl]methyl phosphate + L-aspartate => succinylo-toyocamycin phosphate + GDP + phosphate + 2 H+
- ModelSEED: GTP + L-Aspartate + [(1R,2R,3S,4S)-4-{5-cyano-4-oxo-3H-pyrrolo[2,3-d]pyrimidin-7-yl}-2,3-dihydroxycyclopentyl]methyl phosphate = Phosphate + GDP + 2 H+ + 2-({5-cyano-7-[(1S,2S,3R,4R)-2,3-dihydroxy-4-[(phosphonatooxy)methyl]cyclopentyl]-3H,4H-pyrrolo[2,3-d]pyrimidin-4-yl}amino)butanedioate

Names: succinylo-toyocamycin phosphate synthase; RXN-12152.c
EC numbers: 6.3.4; 6.3.4.-
Source identifiers: MetaCyc RXN-12152, ModelSEED rxn22470
MetaNetX MNXR117377
